Ddr2
Mus musculus, iPTMnet

Note: the organism is that of the substrates

Substrates (phosphorylation sites) (1):
- Ddr2 (discoidin domain receptor family, member 2): Y471 (UniProt); PMID 11884411
